Organism: Vibrionales
Source: RegPrecise 3
Regulator type: RNA regulatory element
Genomes: Vibrio parahaemolyticus RIMD 2210633 (1 genes); Vibrio cholerae O1 biovar eltor str. N16961 (1 genes); Vibrio harveyi ATCC BAA-1116 (2 genes)

Regulated gene orthologs, most conserved first:
- ykkC (Quaternary ammonium compound-resistance protein sugE): 3 of 3 genomes (VPA0756, VC1393, VIBHAR_05880)

Regulog: mini-ykkC - Vibrionales
Biological process: Multidrug resistance
Regulator family: RF01068
